Netrin-mediated signaling events

Organism: Homo sapiens
Source: NCI-Nature Pathway Interaction Database netrin_pathway

Outcomes:
- apoptosis: inhibitors (-): netrin 1/UNC5C {active}
- apoptosis: inhibitors (-): PI3K {active, form 1}
- apoptosis: inhibitors (-): netrin 1/DCC {active}
- apoptosis: activators (+): DAPK1 {active}
- apoptosis: inhibitors (-): netrin 1/UNC5A {active}
- axon guidance: activators (+): MAP1B {active, phosphorylated residue}
- negative chemotaxis: activators (+): Axon
- negative chemotaxis: activators (+): netrin 1/DCC/UNC5B {active}
- negative chemotaxis: activators (+): netrin 1/DCC/UNC5C/FAK/Src-Yes-Fyn {active, form 1}
- negative chemotaxis: activators (+): netrin 1/DCC/UNC5A {active}

Steps (the source gives no order; links and order are inferred where one step's product is used by another):

Step 1. Complex assembly
netrin 1 (NTN1) [extracellular region] + DCC [integral to membrane] → netrin 1/DCC {active} [integral to membrane]
Where:
  netrin 1/DCC {active} = complex of DCC, netrin 1 (NTN1)
References, PMID: 11239160, 15811950, 8062384, 8978605, 19543238, 8861902, 18616430
Followed by: step 2, step 8, step 20, step 12, step 14, step 21, step 17, step 18, apoptosis

Step 2. Complex assembly
FAK (PTK2) + netrin 1/DCC {active} [integral to membrane] → netrin 1/DCC/FAK {active} [integral to membrane]
Where:
  netrin 1/DCC/FAK {active} = complex of FAK (PTK2) {active, O4'-phospho-L-tyrosine at 397}, DCC, netrin 1 (NTN1)
References, PMID: 15494734, 18253061, 15494732, 15494733
Followed by: step 3

Step 3. Complex assembly
Fyn + netrin 1/DCC/FAK {active} [integral to membrane] → netrin 1/DCC/FAK/Fyn {active, form 1} [integral to membrane]
Where:
  netrin 1/DCC/FAK/Fyn {active, form 1} = complex of FAK (PTK2) {active, O4'-phospho-L-tyrosine at 397}, DCC, Fyn {active, O4'-phospho-L-tyrosine at 420}, netrin 1 (NTN1)
References, PMID: 15494734, 19141671, 15494732, 15494733
Followed by: step 4, step 37

Step 4.
netrin 1/DCC/FAK/Fyn {active, form 1} → netrin 1/DCC/FAK/Fyn {active, form 2}
Compartment: integral to membrane
Where:
  netrin 1/DCC/FAK/Fyn {active, form 2} = complex of FAK (PTK2) {active, O4'-phospho-L-tyrosine at 397, O4'-phospho-L-tyrosine at 407, O4'-phospho-L-tyrosine at 576, O4'-phospho-L-tyrosine at 577, O4'-phospho-L-tyrosine at 861, O4'-phospho-L-tyrosine at 925}, DCC, Fyn {active, O4'-phospho-L-tyrosine at 420}, netrin 1 (NTN1)
References, PMID: 18253061, 15494732, 15494733
Followed by: step 5

Step 5.
netrin 1/DCC/FAK/Fyn {active, form 2} → netrin 1/DCC/FAK/Fyn {active, form 4}
Compartment: integral to membrane
Where:
  netrin 1/DCC/FAK/Fyn {active, form 4} = complex of DCC {O4'-phospho-L-tyrosine at 1420}, FAK (PTK2) {active, O4'-phospho-L-tyrosine at 397, O4'-phospho-L-tyrosine at 407, O4'-phospho-L-tyrosine at 576, O4'-phospho-L-tyrosine at 577, O4'-phospho-L-tyrosine at 861, O4'-phospho-L-tyrosine at 925}, Fyn {active, O4'-phospho-L-tyrosine at 420}, netrin 1 (NTN1)
References, PMID: 15494734, 18253061, 15494732, 15494733, 15557120
Followed by: step 6, step 41

Step 6. Complex assembly
p130 CAS (BCAR1) + netrin 1/DCC/FAK/Fyn {active, form 4} [integral to membrane] → netrin 1/DCC/FAK/Fyn/p130 CAS {active} [integral to membrane]
Where:
  netrin 1/DCC/FAK/Fyn/p130 CAS {active} = complex of DCC {O4'-phospho-L-tyrosine at 1420}, FAK (PTK2) {active, O4'-phospho-L-tyrosine at 397, O4'-phospho-L-tyrosine at 407, O4'-phospho-L-tyrosine at 576, O4'-phospho-L-tyrosine at 577, O4'-phospho-L-tyrosine at 861, O4'-phospho-L-tyrosine at 925}, Fyn {active, O4'-phospho-L-tyrosine at 420}, p130 CAS (BCAR1) {O4'-phospho-L-tyrosine at 165, O4'-phospho-L-tyrosine at 249}, netrin 1 (NTN1)
References, PMID: 17251438
Followed by: step 7

Step 7.
RAC1/GDP {inactive, form 1} + GTP → GDP + RAC1/GTP {active, form 1}
Catalyst: netrin 1/DCC/FAK/Fyn/p130 CAS {active} [integral to membrane]
Where:
  RAC1/GDP {inactive, form 1} = complex of Rac1, GDP
  RAC1/GTP {active, form 1} = complex of Rac1, GTP
References, PMID: 17251438

Step 8.
PITPNA → PITPNA {active}
Catalyst: netrin 1/DCC {active} [integral to membrane] | PI-5-P
References, PMID: 16244667
Followed by: step 9

Step 9. Transport
PI-4-5-P2 [endoplasmic reticulum] → PI-4-5-P2 [plasma membrane]
Catalyst: PITPNA {active}
References, PMID: 16244667
Followed by: step 10, step 11

Step 10. Transport
Ca2+ → Ca2+ [cytoplasm]
Catalyst: PI-4-5-P2 [plasma membrane]
References, PMID: 16014732, 15745960

Step 11.
PI-4-5-P2 [plasma membrane] → IP3 + DAG
Catalyst: PLCgamma1 (PLCG1) {active, O4'-phospho-L-tyrosine}
References, PMID: 16321979, 16244667

Step 12. Complex assembly
DOCK1/ELMO1 + netrin 1/DCC {active} [integral to membrane] → netrin 1/DCC/DOCK1/ELMO1 {active} [integral to membrane]
Where:
  DOCK1/ELMO1 = complex of DOCK1, ELMO1
  netrin 1/DCC/DOCK1/ELMO1 {active} = complex of DCC, ELMO1, DOCK1 {active}, netrin 1 (NTN1)
References, PMID: 18066058, 14638695
Followed by: step 13

Step 13.
RAC1/GDP {inactive, form 1} + GTP → GDP + RAC1/GTP {active, form 1}
Catalyst: netrin 1/DCC/DOCK1/ELMO1 {active} [integral to membrane]
References, PMID: 18066058, 14638695

Step 14.
CDC42/GDP {inactive} + GTP → CDC42/GTP {active} + GDP
Catalyst: netrin 1/DCC {active} [integral to membrane]
Where:
  CDC42/GDP {inactive} = complex of CDC42, GDP
  CDC42/GTP {active} = complex of CDC42, GTP
References, PMID: 15788770, 11817894
Followed by: step 15, step 16

Step 15.
PAK1 → PAK1 {active, O-phospho-L-serine at 198, O-phospho-L-serine at 203}
Catalyst: CDC42/GTP {active}
References, PMID: 15788770

Step 16.
N-WASP (WASL) → N-WASP (WASL) {active}
Catalyst: CDC42/GTP {active}
References, PMID: 15788770

Step 17.
MAP1B → MAP1B {active, phosphorylated residue}
Catalyst: netrin 1/DCC {active} [integral to membrane]
References, PMID: 15186740
Followed by: axon guidance

Step 18.
MEK1-2 → MEK1-2-active (MAP2K1) {active}
Catalyst: netrin 1/DCC {active} [integral to membrane]
Where:
  MEK1-2 = any of MEK1 (MAP2K1), MEK2 (MAP2K2)
  MEK1-2-active (MAP2K1) {active} = any of MEK1 (MAP2K1) {O-phospho-L-serine at 218, O-phospho-L-serine at 222}, MEK2 (MAP2K2) {O-phospho-L-serine at 222, O-phospho-L-serine at 226}
References, PMID: 15811950, 11986622
Followed by: step 19

Step 19.
Erk1-2 → Erk1-2-active (MAPK3) {active}
Catalyst: MEK1-2-active (MAP2K1) {active}
Where:
  Erk1-2 = any of Erk1 (MAPK3), Erk2 (MAPK1)
  Erk1-2-active (MAPK3) {active} = any of Erk1 (MAPK3) {active, O-phospho-L-threonine at 201, O4'-phospho-L-tyrosine at 203}, Erk2 (MAPK1) {active, O-phospho-L-threonine at 182, O4'-phospho-L-tyrosine at 184}
References, PMID: 15811950, 11986622

Step 20. Complex assembly
netrin 1/DCC {active} [integral to membrane] + Myosin X (MYO10) → netrin 1/DCC/Myosin X {active} [integral to membrane]
Where:
  netrin 1/DCC/Myosin X {active} = complex of DCC, netrin 1 (NTN1), Myosin X (MYO10)
References, PMID: 17237772

Step 21. Complex assembly
translation initiation complex + netrin 1/DCC {active} [integral to membrane] → netrin 1/DCC/translation initiation complex {active} [integral to membrane]
Where:
  netrin 1/DCC/translation initiation complex {active} = complex of translation initiation complex, DCC, netrin 1 (NTN1)
References, PMID: 20434207

Step 22. Complex assembly
UNC5B [integral to membrane] + netrin 1 (NTN1) [extracellular region] → netrin 1/UNC5B {active} [integral to membrane]
Where:
  netrin 1/UNC5B {active} = complex of UNC5B, netrin 1 (NTN1)
References, PMID: 11387206, 18469807
Followed by: step 23, step 27, step 25

Step 23.
Fyn → Fyn {active, O4'-phospho-L-tyrosine at 420}
Catalyst: netrin 1/UNC5B {active} [integral to membrane]
References, PMID: 18469807
Followed by: step 24

Step 24.
PIKE-L/GTP {active, form 2} → PIKE-L/GTP {active, form 1}
Catalyst: Fyn {active, O4'-phospho-L-tyrosine at 420}
Where:
  PIKE-L/GTP {active, form 2} = complex of PIKE-L (AGAP2), GTP
  PIKE-L/GTP {active, form 1} = complex of PIKE-L (AGAP2) {O4'-phospho-L-tyrosine at 1038, O4'-phospho-L-tyrosine at 1130}, GTP
References, PMID: 18469807
Followed by: step 25

Step 25. Complex assembly
netrin 1/UNC5B {active} [integral to membrane] + PIKE-L/GTP {active, form 1} → netrin 1/UNC5B/PIKE-L/GTP {active} [integral to membrane]
Where:
  netrin 1/UNC5B/PIKE-L/GTP {active} = complex of UNC5B, PIKE-L (AGAP2) {O4'-phospho-L-tyrosine at 1038, O4'-phospho-L-tyrosine at 1130}, netrin 1 (NTN1), GTP
References, PMID: 18469807
Followed by: step 26

Step 26.
PI3K {inactive} → PI3K {active, form 1}
Catalyst: netrin 1/UNC5B/PIKE-L/GTP {active} [integral to membrane]
Where:
  PI3K {inactive} = complex of P110-alpha (PIK3CA), PIK3R1
  PI3K {active, form 1} = complex of P110-alpha (PIK3CA), PIK3R1
References, PMID: 18469807
Followed by: apoptosis

Step 27.
DAPK1 → DAPK1 {active}
Inhibitors (-): netrin 1/UNC5B {active} [integral to membrane]
References, PMID: 19386270, 15729359, 19543238
Followed by: apoptosis

Step 28. Complex assembly
netrin 1 (NTN1) [extracellular region] + DCC/NCK1 [integral to membrane] → DCC/NCK1/netrin 1 {active} [integral to membrane]
Where:
  DCC/NCK1 = complex of NCK1, DCC
  DCC/NCK1/netrin 1 {active} = complex of NCK1, DCC, netrin 1 (NTN1)
References, PMID: 15788770, 12149262
Followed by: step 29

Step 29. Complex assembly
DCC/NCK1/netrin 1 {active} [integral to membrane] + PAK1 → DCC/NCK1/netrin 1/PAK1 {active} [integral to membrane]
Where:
  DCC/NCK1/netrin 1/PAK1 {active} = complex of NCK1, DCC, netrin 1 (NTN1), PAK1
References, PMID: 15788770, 12149262
Followed by: step 30

Step 30.
TRIO → TRIO {active}
Catalyst: DCC/NCK1/netrin 1/PAK1 {active} [integral to membrane]
References, PMID: 18212043
Followed by: step 31

Step 31.
RAC1/GDP {inactive, form 1} + GTP → GDP + RAC1/GTP {active, form 1}
Catalyst: TRIO {active}
References, PMID: 18212043, 20516067

Step 32. Complex assembly
netrin 1 (NTN1) [extracellular region] + UNC5C [integral to membrane] + DCC [integral to membrane] → netrin 1/DCC/UNC5C {active} [integral to membrane]
Where:
  netrin 1/DCC/UNC5C {active} = complex of UNC5C, DCC, netrin 1 (NTN1)
References, PMID: 16371650, 15574733, 10399920
Followed by: step 33

Step 33. Complex assembly
FAK (PTK2) + netrin 1/DCC/UNC5C {active} [integral to membrane] + Src-Yes-Fyn {active} → netrin 1/DCC/UNC5C/FAK/Src-Yes-Fyn {active, form 2} [integral to membrane]
Where:
  Src-Yes-Fyn {active} = any of Yes (YES1), Src, Fyn
  netrin 1/DCC/UNC5C/FAK/Src-Yes-Fyn {active, form 2} = complex of UNC5C, FAK (PTK2) {active, O4'-phospho-L-tyrosine at 397, O4'-phospho-L-tyrosine at 407, O4'-phospho-L-tyrosine at 576, O4'-phospho-L-tyrosine at 577, O4'-phospho-L-tyrosine at 861, O4'-phospho-L-tyrosine at 925}, DCC, netrin 1 (NTN1), Src-Yes-Fyn {active}
References, PMID: 16371650
Followed by: step 34

Step 34.
netrin 1/DCC/UNC5C/FAK/Src-Yes-Fyn {active, form 2} → netrin 1/DCC/UNC5C/FAK/Src-Yes-Fyn {active, form 1}
Compartment: integral to membrane
Where:
  netrin 1/DCC/UNC5C/FAK/Src-Yes-Fyn {active, form 1} = complex of FAK (PTK2) {active, O4'-phospho-L-tyrosine at 397, O4'-phospho-L-tyrosine at 407, O4'-phospho-L-tyrosine at 576, O4'-phospho-L-tyrosine at 577, O4'-phospho-L-tyrosine at 861, O4'-phospho-L-tyrosine at 925}, DCC, UNC5C {O4'-phospho-L-tyrosine}, netrin 1 (NTN1), Src-Yes-Fyn {active}
References, PMID: 16371650
Followed by: negative chemotaxis

Step 35. Complex assembly
UNC5A [integral to membrane] + netrin 1 (NTN1) [extracellular region] → netrin 1/UNC5A {active} [integral to membrane]
Where:
  netrin 1/UNC5A {active} = complex of netrin 1 (NTN1), UNC5A
References, PMID: 9126742, 19755150, 9126743
Followed by: step 40, step 42, apoptosis

Step 36.
Fyn → Fyn {active, O4'-phospho-L-tyrosine at 420}
Catalyst: netrin 1/DCC/FAK/Fyn {active, form 3} [integral to membrane]
Where:
  netrin 1/DCC/FAK/Fyn {active, form 3} = complex of FAK (PTK2) {active, O4'-phospho-L-tyrosine at 397}, DCC {O4'-phospho-L-tyrosine at 1420}, Fyn {active, O4'-phospho-L-tyrosine at 420}, netrin 1 (NTN1)
References, PMID: 15494734, 15494732, 15494733
Followed by: step 37

Step 37.
netrin 1/DCC/FAK/Fyn {active, form 1} → netrin 1/DCC/FAK/Fyn {active, form 2}
Compartment: integral to membrane
Catalyst: Fyn {active, O4'-phospho-L-tyrosine at 420}
References, PMID: 15494734, 15494732, 15494733
Followed by: step 38

Step 38.
netrin 1/DCC/FAK/Fyn {active, form 2} → netrin 1/DCC/FAK/Fyn {active, form 4}
Compartment: integral to membrane
References, PMID: 15494734, 15494732, 15494733

Step 39. Complex assembly
UNC5A [integral to membrane] + netrin 1 (NTN1) [extracellular region] → netrin 1/UNC5A {active} [integral to membrane]
References, PMID: 11387206, 9126742, 9126743
Followed by: step 40, step 42, apoptosis

Step 40.
RhoA/GDP {inactive} + GTP → RhoA/GTP {active} + GDP
Catalyst: netrin 1/UNC5A {active} [integral to membrane]
Where:
  RhoA/GDP {inactive} = complex of GDP, RHOA
  RhoA/GTP {active} = complex of GTP, RHOA
References, PMID: 19755150
Followed by: step 41

Step 41.
RhoA/GTP {active} → RhoA/GDP {inactive} + Phosphate
Catalyst: netrin 1/DCC/FAK/Fyn {active, form 4} [integral to membrane]
References, PMID: 20367748, 19141671, 18653556
Followed by: step 40

Step 42.
RAC1/GDP {inactive, form 1} + GTP → GDP + RAC1/GTP {active, form 1}
Catalyst: netrin 1/UNC5A {active} [integral to membrane]
References, PMID: 19755150

Step 43. Complex assembly
netrin 1 (NTN1) [extracellular region] + UNC5C [integral to membrane] → netrin 1/UNC5C {active} [integral to membrane]
Where:
  netrin 1/UNC5C {active} = complex of UNC5C, netrin 1 (NTN1)
References, PMID: 11387206, 9126742, 9126743
Followed by: apoptosis

Step 44. Complex assembly
UNC5B [integral to membrane] + netrin 1 (NTN1) [extracellular region] + DCC [integral to membrane] → netrin 1/DCC/UNC5B {active} [integral to membrane]
Where:
  netrin 1/DCC/UNC5B {active} = complex of DCC, UNC5B, netrin 1 (NTN1)
References, PMID: 9126742, 9126743, 15574733, 10399920
Followed by: negative chemotaxis

Step 45. Complex assembly
UNC5A [integral to membrane] + netrin 1 (NTN1) [extracellular region] + DCC [integral to membrane] → netrin 1/DCC/UNC5A {active} [integral to membrane]
Where:
  netrin 1/DCC/UNC5A {active} = complex of DCC, netrin 1 (NTN1), UNC5A
References, PMID: 9126742, 9126743, 15574733, 10399920
Followed by: negative chemotaxis

Step 46.
CAMKIIA (CAMK2A) → CAMKIIA (CAMK2A) {active, O-phospho-L-threonine at 286}
Catalyst: Ca2+ [cytoplasm]
References, PMID: 15363394, 16014732

Members (32): AGAP2, BCAR1, CAMK2A, CDC42, DAPK1, DCC, DOCK1, ELMO1, FYN, MAP1B, MAP2K1, MAP2K2, MAPK1, MAPK3, MYO10, NCK1, NTN1, PAK1, PIK3CA, PIK3R1, PITPNA, PLCG1, PTK2, RAC1, RHOA, SRC, TRIO, UNC5A, UNC5B, UNC5C, WASL, YES1